Regulated entity: MYL9
Type: protein
Organism: Homo sapiens
Identifier: P24844
Protein name: Myosin regulatory light polypeptide 9

Curated causal relations that act on it:
CDC42BPA (Serine/threonine-protein kinase MRCK alpha) up-regulates MYL9 by phosphorylation at Thr19 (KKRPQRAtSNVFAMF), Ser20 (KRPQRATsNVFAMFD).
  Evidence (PMID 19851336; Homo sapiens): More than a dozen kinases have been reported to phosphorylate the rlcs of nm ii (fig. 2), including myosin light chain kinase (mlck;also known as mylk), rho-associated, coiled coil-containing kinase (rock), citron kinase, leucine zipper interacting kinase (zipk;also known as dapk3) and myotonic dystrophy kinase-related cdc42-binding kinase (mrck;also known as cdc42bp)6,34,45,46. These kinases phosphorylate rlcs on ser19, thr18 or both, to relieve the inhibition imposed on the myosin molecule by unphosphorylated rlcs and the head_head interaction outlined above.

CIT (Citron Rho-interacting kinase) up-regulates the activity of MYL9 by phosphorylation at Ser20 (KRPQRATsNVFAMFD), Thr19 (KKRPQRAtSNVFAMF).
  Evidence (PMID 21457715; in vitro): Activation of the catalytic ATPase domain residing in the N‐terminus of the heavy chain relies on the reversible phosphorylation of the associated MLC on Ser19 (monophosphorylation), or in some cases on both Thr18 and Ser19 (diphosphorylation) We detected Ser19 of MLC as the common phosphorylation site for the catalytic domains of MRCK_/_, ROK_, MLCK and PAK_, but only ROK_ and CRIK are able to phosphorylate both Thr18 and Ser19 residues causing diphosphorylation.

DAPK3 (Death-associated protein kinase 3) up-regulates MYL9 by phosphorylation at Thr19 (KKRPQRAtSNVFAMF), Ser20 (KRPQRATsNVFAMFD).
  Evidence (PMID 19851336; Homo sapiens): More than a dozen kinases have been reported to phosphorylate the rlcs of nm ii (fig. 2), including myosin light chain kinase (mlck;also known as mylk), rho-associated, coiled coil-containing kinase (rock), citron kinase, leucine zipper interacting kinase (zipk;also known as dapk3) and myotonic dystrophy kinase-related cdc42-binding kinase (mrck;also known as cdc42bp)6,34,45,46. These kinases phosphorylate rlcs on ser19, thr18 or both, to relieve the inhibition imposed on the myosin molecule by unphosphorylated rlcs and the head_head interaction outlined above.

MYLK (Myosin light chain kinase, smooth muscle) up-regulates MYL9 by phosphorylation at Thr19 (KKRPQRAtSNVFAMF), Ser20 (KRPQRATsNVFAMFD).
  Evidence (PMID 19851336; Homo sapiens): More than a dozen kinases have been reported to phosphorylate the rlcs of nm ii (fig. 2), including myosin light chain kinase (mlck;also known as mylk), rho-associated, coiled coil-containing kinase (rock), citron kinase, leucine zipper interacting kinase (zipk;also known as dapk3) and myotonic dystrophy kinase-related cdc42-binding kinase (mrck;also known as cdc42bp)6,34,45,46. These kinases phosphorylate rlcs on ser19, thr18 or both, to relieve the inhibition imposed on the myosin molecule by unphosphorylated rlcs and the head_head interaction outlined above.

PTK2 (Focal adhesion kinase 1) up-regulates the activity of MYL9 by phosphorylation.
  Evidence (PMID 32452639; Homo sapiens): It indicates that FAK positively regulates the phosphorylation of MLC2.

ROCK1 (Rho-associated protein kinase 1) up-regulates the activity of MYL9 by phosphorylation at Ser20 (KRPQRATsNVFAMFD), Thr19 (KKRPQRAtSNVFAMF).
  Evidence (PMID 21457715; in vitro): Activation of the catalytic ATPase domain residing in the N‐terminus of the heavy chain relies on the reversible phosphorylation of the associated MLC on Ser19 (monophosphorylation), or in some cases on both Thr18 and Ser19 (diphosphorylation) We detected Ser19 of MLC as the common phosphorylation site for the catalytic domains of MRCK_/_, ROK_, MLCK and PAK_, but only ROK_ and CRIK are able to phosphorylate both Thr18 and Ser19 residues causing diphosphorylation.

ROCK1 (Rho-associated protein kinase 1) up-regulates MYL9 by phosphorylation at Ser20 (KRPQRATsNVFAMFD).
  Evidence (PMID 8702756; Homo sapiens, muscle, smooth muscle): Rho-kinase phosphorylates the mlc of intact myosin and activates its mgatpase activity in a gtp_?Rho-dependent manner.

ROCK2 (Rho-associated protein kinase 2) up-regulates the activity of MYL9 by phosphorylation at Thr19 (KKRPQRAtSNVFAMF), Ser20 (KRPQRATsNVFAMFD).
  Evidence (PMID 8702756; Homo sapiens): Here we found that Rho-kinase stoichiometrically phosphorylated myosin light chain (MLC). Peptide mapping and phosphoamino acid analyses revealed that the primary phosphorylation site of MLC by Rho-kinase was Ser-19, which is the site phosphorylated by MLC kinase. Rho-kinase phosphorylated recombinant MLC, whereas it failed to phosphorylate recombinant MLC, which contained Ala substituted for both Thr-18 and Ser-19. We also found that the phosphorylation of MLC by Rho-kinase resulted in the facilitation of the actin activation of myosin ATPase.

PRKCA (Protein kinase C alpha type) down-regulates MYL9 by phosphorylation at Thr10 (SKRAKAKtTKKRPQR), Ser3 (sKRAKAKT), Ser2 (sSKRAKAK).
  Evidence (PMID 22136066; Homo sapiens): Rlc can also be phosphorylated at ser1/ser2/thr9 by protein kinase c (pkc). Biophysical studies show that phosphorylation at these sites leads to an increase in the km of myosin light chain kinase (mlck) for rlc, thereby indirectly inhibiting myosin ii activity
  Evidence (PMID 22136066; Homo sapiens): Rlc can also be phosphorylated at ser1/ser2/thr9 by protein kinase c (pkc). Biophysical studies show that phosphorylation at these sites leads to an increase in the km of myosin light chain kinase (mlck) for rlc, thereby indirectly inhibiting myosin ii activity.